Reaction: NADH (MNXM10) + H(+) (MNXM1) + aurachin C (MNXM43006) + O2 (MNXM735438) = aurachin C epoxide (MNXM148095) + NAD(+) (MNXM8) + H2O (WATER)
Mass and charge balanced.
Compounds:
- NADH (MNXM10; chebi:57945), C21H27N7O14P2, charge -2, SMILES NC(=O)C1=CN([C@@H]2O[C@H](COP(=O)([O-])OP(=O)([O-])OC[C@H]3O[C@@H](N4C=NC5=C4N=CN=C5N)[C@H](O)[C@@H]3O)[C@@H](O)[C@H]2O)C=CC1
- H(+) (MNXM1; mnx:PROTON), H, charge 1, SMILES [H+]
- aurachin C (MNXM43006; chebi:90888), C25H33NO2, charge 0, SMILES CC(C)=CCC/C(C)=C/CC/C(C)=C/CC1=C(C)N(O)C2=C(C=CC=C2)C1=O
- O2 (MNXM735438; chebi:15379), O2, charge 0, SMILES O=O
- aurachin C epoxide (MNXM148095; chebi:90889), C25H33NO3, charge 0, SMILES CC(C)=CCC/C(C)=C/CC/C(C)=C/CC12OC1(C)N(O)C1=C(C=CC=C1)C2=O
- NAD(+) (MNXM8; chebi:57540), C21H26N7O14P2, charge -1, SMILES NC(=O)C1=CC=C[N+]([C@@H]2O[C@H](COP(=O)([O-])OP(=O)([O-])OC[C@H]3O[C@@H](N4C=NC5=C4N=CN=C5N)[C@H](O)[C@@H]3O)[C@@H](O)[C@H]2O)=C1
- H2O (WATER; mnx:WATER), H2O, charge 0, SMILES [H]O[H]

The same reaction in each source database:
- KEGG: Aurachin C + NADH + H+ + Oxygen <=> Aurachin C epoxide + NAD+ + H2O
- Rhea: aurachin C + NADH + O2 + H(+) = aurachin C epoxide + NAD(+) + H2O

Names: aurachin C:NADH:oxygen oxidoreductase (aurachin-C-epoxide-forming); aurachin C monooxygenase/isomerase
EC numbers: 1.14.13.222 (aurachin C monooxygenase/isomerase)
Source identifiers: KEGG R11384, Rhea 49012
MetaNetX MNXR114681
